Text mining of the figure suggests these Homo sapiens genes: MICE, ITGB3, UTS2R, SLC14A2, AKT1, AKT2, AKT3, PIK3CA, PIK3CB, PIK3CD, PIK3CG, PIK3R3, PIK3R4, PIK3R5, PIK3R6, PIK3R1, PIK3R2

Caption: miR-351 abolished ITGB3 expression and the PI3K/Akt pathway in high-fat diet-induced atherosclerosis in T2DM mice. In the high-fat diet-induced atherosclerotic T2DM mouse model, miR-351 was upregulated due to the influence of diabetes combined with a high-fat diet, while atherosclerosis was alleviated in the miR-351 KO mouse model. The reason is related to the inhibition of ITGB3 expression by miR-351. Downregulated ITGB3 cannot stimulate the activation of the PI3K/Akt pathway, resulting in decreased cell resistance to oxidative stress and survival. After miR-351 is eliminated, ITGB3's ability to stimulate the PI3K/Akt signaling pathway is restored, and endothelial cells can resist antioxidative stress and apoptosis and enhance cell survival
Paper: miR-351 promotes atherosclerosis in diabetes by inhibiting the ITGB3/PIK3R1/Akt pathway and induces endothelial cell injury and lipid accumulation. Hong Li, et al. Mol Med. 2022;28:120. PMC9523959, F11
Pathway figure: miR-351 promotes atherosclerosis in diabetes by inhibiting the ITGB3/PIK3R1/Akt pathway and induces endothelial cell injury and lipid accumulation
